butan-1-ol + butanoyl-CoA = butyl butanoate + CoA
Rhea reaction RHEA:65400

Left side:
- butan-1-ol: CHEBI:28885; formula C4H10O, charge 0; SMILES CCCCO
- butanoyl-CoA [butyryl-CoA(4−)]: CHEBI:57371; formula C25H38N7O17P3S, charge -4; SMILES CCCC(=O)SCCNC(=O)CCNC(=O)[C@H](O)C(C)(C)COP(=O)([O-])OP(=O)([O-])OC[C@H]1O[C@@H](n2cnc3c(N)ncnc32)[C@H](O)[C@@H]1OP(=O)([O-])[O-]
Right side:
- butyl butanoate: CHEBI:87429; formula C8H16O2, charge 0; SMILES CCCCOC(=O)CCC
- CoA [coenzyme A(4−)]: CHEBI:57287; formula C21H32N7O16P3S, charge -4; SMILES CC(C)(COP(=O)([O-])OP(=O)([O-])OC[C@H]1O[C@@H](n2cnc3c(N)ncnc32)[C@H](O)[C@@H]1OP(=O)([O-])[O-])[C@@H](O)C(=O)NCCC(=O)NCCS
Reaction SMILES (left to right): CCCCO.CCCC(=O)SCCNC(=O)CCNC(=O)[C@H](O)C(C)(C)COP(=O)([O-])OP(=O)([O-])OC[C@H]1O[C@@H](N2C=NC3=C2N=CN=C3N)[C@H](O)[C@@H]1OP(=O)([O-])[O-]>>CCCCOC(=O)CCC.CC(C)(COP(=O)([O-])OP(=O)([O-])OC[C@H]1O[C@@H](N2C=NC3=C2N=CN=C3N)[C@H](O)[C@@H]1OP(=O)([O-])[O-])[C@@H](O)C(=O)NCCC(=O)NCCS
Status: approved, chemically balanced.
Cross-references: MetaCyc RXN-18672

Enzymes curated in Swiss-Prot (2 proteins, 1 organisms):
- Malus domestica (Apple) (Pyrus malus): AAT1GSA, Alcohol acyl transferase 1 allele GSa (A0A498KFL4; physiological direction left-to-right; experimental; PMID:24661745); AAT1RGA, Alcohol acyl transferase 1 allele RGa (Q64FJ6; physiological direction left-to-right; experimental; PMID:24661745)

Literature: PMID:19691320, PMID:24661745, PMID:15955071
